phenothiazine
Chrysemys picta, Comparative Toxicogenomics Database, MeSH C031637

Interactions in context:
- phenothiazine inhibits the reaction [[6-fluorotestosterone co-treated with Norgestrel] binds to and results in increased activity of AR protein] (PMID 33049310)
- phenothiazine binds to and results in increased activity of ESR1 protein (PMID 33049310)
